Reaction: L-arabinose:NAD+ 1-oxidoreductase
KEGG reaction R01757

Equation
L-Arabinose + NAD+ <=> L-Arabinono-1,4-lactone + NADH + H+

Compounds
  NAD+ (C00003, C21H28N7O14P2)
  NADH (C00004, C21H29N7O14P2)
  H+ (C00080, H)
  L-Arabinose (C00259, C5H10O5)
  L-Arabinono-1,4-lactone (C01114, C5H8O5)

Substrate-product pairs
  NAD+ / NADH (RC00001)
  L-Arabinose / L-Arabinono-1,4-lactone (RC00187)

Pathways
  Ascorbate and aldarate metabolism (map00053)
  Metabolic pathways (map01100)

Enzymes
  L-arabinose 1-dehydrogenase [NAD(P)+] (EC 1.1.1.376)
  L-arabinose 1-dehydrogenase (EC 1.1.1.46)

Orthologs
  L-arabinose 1-dehydrogenase (araA, K13873)
  L-arabinose 1-dehydrogenase [NAD(P)+] (araDH, K19660)

Cross-references
  RHEA: 17928
